Organism: Homo sapiens
Modification: phosphorylation

Substrates and sites (the sources may list a subunit or partner of the modifying enzyme):
1. HTT: Thr3 [PhosphoSite]
2. [this protein]: Ser170 [SIGNOR; PMID 37595580]
3. PRH1: Ser24 [KEA, PhosphoSite, phosphoELM; PMID 10684652]
4. PSMD2: Ser361 [PhosphoSite, SIGNOR; PMID 31843888]

Enzyme: MAP4K2
Protein name: Mitogen-activated protein kinase kinase kinase kinase 2